an N(1)-methylpseudouridine in 16S/18S rRNA (cpd42163) in ModelSEED biochemistry

Formed in:
- S-Adenosyl-L-methionine + a pseudouridine in 16S/18S rRNA <=> S-Adenosyl-homocysteine + H+ + an N(1)-methylpseudouridine in 16S/18S rRNA (rxn52330)
Consumed in:
- S-Adenosyl-L-methionine + an N(1)-methylpseudouridine in 16S/18S rRNA <=> H+ + 5-Methylthioadenosine + N(1)-methyl-N(3)[(3S)-3-amino-3-carboxypropyl]pseudouridine in 16S/18S rRNA (rxn55434)